Curated chemical-gene interactions, Comparative Toxicogenomics Database
Organism: Homo sapiens

Interactions in context:
- the compound inhibits the reaction [Calcimycin results in increased activity of ALOX5 protein] (PMID 12604694)

Compound: bolinaquinone (MeSH C500927)
